A biochemical reaction

## Equation
CDP-abequose + G13155 <=> CDP + G13161

## Compounds
- CDP (C00112, C9H15N3O11P2)
- CDP-abequose (C01788, C15H25N3O14P2)

The reaction described above: CDP-alpha-D-abequose:2-O-acetyl-alpha-L-rhamnopyranosyl-(1->2)-alpha-D-mannopyranosyl-(1->2)-alpha-D-mannopyranosyl-(1->3)-alpha-D-galactopyranosyl-diphospho-ditrans,octacis-undecaprenol 3IV-alpha-abequosyltransferase (configuration retaining)
KEGG reaction R12744

## Enzymes
- CDP-abequose:alpha-L-Rha2OAc-(1->2)-alpha-D-Man-(1->2)-alpha-D-Man-(1->3)-alpha-D-Gal-PP-Und alpha-1,3-abequosyltransferase (EC 2.4.1.382)

## Cross-references
- RHEA: 66979
